Candidate Homo sapiens genes, from OCR of the figure and alias matching: SHANK3, APC, DYRK1A, CAT, TBL1X, CHD8

Caption: Mechanisms regulating the canonical and non-canonical Wnt pathway. In the absence of Wnt ligands, β-catenin is degraded by the destruction complex. β-catenin is stabilized by the association of Wnt ligands with receptors such as Frizzled and lipoprotein receptor-related proteins 5 and 6 (LRP5/6). Stabilized β-catenin can enter the nucleus and activates Wnt target genes including Engrailed-2. Red boxes indicate genes mutated in individuals with autism spectrum disorder, which are identified from next generation sequencings.Dsh, dishevelled; Shank3, SH3 and multiple ankyrin repeat domain 3; GSK, glycogen synthase kinase; APC, adenomatosis polyposis coli; Dyrk1A, dual specificity tyrosine-phosphorylation-regulated kinase 1A; TBL1X, transducin beta like 1X-linked; CHD8, chromodomain-helicase-DNA-binding protein 8; TCF/LEF, T-cell factor/lymphoid enhancer factor; TBE, TCF-binding element; LRP, low density lipoprotein receptor-related protein.
Paper: The Wnt Signaling Pathway and Related Therapeutic Drugs in Autism Spectrum Disorder. Seung Min Bae, et al. Clin Psychopharmacol Neurosci. 2018 May;16(2):129-135. PMC5953011, F1
Pathway figure: Mechanisms regulating the canonical and non-canonical Wnt pathway
